an N(4)-{beta-D-GlcNAc-(1->2)-alpha-D-Man-(1->3)-[beta-D-GlcNAc-(1->2)-alpha-D-Man-(1->6)]-beta-D-Man-(1->4)-beta-D-GlcNAc-(1->4)-[alpha-L-Fuc-(1->6)]-beta-D-GlcNAc}-L-asparaginyl-[protein] + UDP-alpha-D-galactose = an N(4)-{beta-D-GlcNAc-(1->2)-alpha-D-Man-(1->3)-[beta-D-Gal-(1->4)-beta-D-GlcNAc-(1->2)-alpha-D-Man-(1->6)]-beta-D-Man-(1->4)-beta-D-GlcNAc-(1->4)-[alpha-L-Fuc-(1->6)]-beta-D-GlcNAc}-L-asparaginyl-[protein] + UDP + H(+)
Rhea reaction RHEA:83963

Left side:
- an N(4)-{beta-D-GlcNAc-(1->2)-alpha-D-Man-(1->3)-[beta-D-GlcNAc-(1->2)-alpha-D-Man-(1->6)]-beta-D-Man-(1->4)-beta-D-GlcNAc-(1->4)-[alpha-L-Fuc-(1->6)]-beta-D-GlcNAc}-L-asparaginyl-[protein]: GENERIC:13532; reactive part an N(4)-{beta-D-GlcNAc-(1->2)-alpha-D-Man-(1->3)-[beta-D-GlcNAc-(1->2)-alpha-D-Man-(1->6)]-beta-D-Man-(1->4)-beta-D-GlcNAc-(1->4)-[alpha-L-Fuc-(1->6)]-beta-D-GlcNAc}-L-Asn residue (CHEBI:137207)
- UDP-alpha-D-galactose [UDP-α-D-galactose(2−)]: CHEBI:66914; formula C15H22N2O17P2, charge -2; SMILES O=c1ccn([C@@H]2O[C@H](COP(=O)([O-])OP(=O)([O-])O[C@H]3O[C@H](CO)[C@H](O)[C@H](O)[C@H]3O)[C@@H](O)[C@H]2O)c(=O)[nH]1
Right side:
- an N(4)-{beta-D-GlcNAc-(1->2)-alpha-D-Man-(1->3)-[beta-D-Gal-(1->4)-beta-D-GlcNAc-(1->2)-alpha-D-Man-(1->6)]-beta-D-Man-(1->4)-beta-D-GlcNAc-(1->4)-[alpha-L-Fuc-(1->6)]-beta-D-GlcNAc}-L-asparaginyl-[protein]: GENERIC:20254; reactive part an N(4)-{beta-D-GlcNAc-(1->2)-alpha-D-Man-(1->3)-[beta-D-Gal-(1->4)-beta-D-GlcNAc-(1->2)-alpha-D-Man-(1->6)]-beta-D-Man-(1->4)-beta-D-GlcNAc-(1->4)-[alpha-L-Fuc-(1->6)]-beta-D-GlcNAc}-L-Asn residue (CHEBI:233511)
- UDP [UDP(3−)]: CHEBI:58223; formula C9H11N2O12P2, charge -3; SMILES O=c1ccn([C@@H]2O[C@H](COP(=O)([O-])OP(=O)([O-])[O-])[C@@H](O)[C@H]2O)c(=O)[nH]1
- H(+) [hydron]: CHEBI:15378; formula H, charge 1; SMILES [H+]
Reaction SMILES (left to right): *N[C@@H](CC(=O)N[C@@H]1O[C@H](CO[C@]2([H])O[C@@H](C)[C@@H](O)[C@@H](O)[C@@H]2O)[C@@H](O[C@@H]2O[C@H](CO)[C@@H](O[C@@H]3O[C@H](CO[C@H]4O[C@H](CO)[C@@H](O)[C@H](O)[C@@H]4O[C@@H]4O[C@H](CO)[C@@H](O)[C@H](O)[C@H]4NC(C)=O)[C@@H](O)[C@H](O[C@H]4O[C@H](CO)[C@@H](O)[C@H](O)[C@@H]4O[C@@H]4O[C@H](CO)[C@@H](O)[C@H](O)[C@H]4NC(C)=O)[C@@H]3O)[C@H](O)[C@H]2NC(C)=O)[C@H](O)[C@H]1NC(C)=O)C(*)=O.O=C1C=CN([C@@H]2O[C@H](COP(=O)([O-])OP(=O)([O-])O[C@H]3O[C@H](CO)[C@H](O)[C@H](O)[C@H]3O)[C@@H](O)[C@H]2O)C(=O)N1>>*N[C@@H](CC(=O)N[C@@H]1O[C@H](CO[C@]2([H])O[C@@H](C)[C@@H](O)[C@@H](O)[C@@H]2O)[C@@H](O[C@@H]2O[C@H](CO)[C@@H](O[C@@H]3O[C@H](CO[C@H]4O[C@H](CO)[C@@H](O)[C@H](O)[C@@H]4O[C@@H]4O[C@H](CO)[C@@H](O[C@@H]5O[C@H](CO)[C@H](O)[C@H](O)[C@H]5O)[C@H](O)[C@H]4NC(C)=O)[C@@H](O)[C@H](O[C@H]4O[C@H](CO)[C@@H](O)[C@H](O)[C@@H]4O[C@@H]4O[C@H](CO)[C@@H](O)[C@H](O)[C@H]4NC(C)=O)[C@@H]3O)[C@H](O)[C@H]2NC(C)=O)[C@H](O)[C@H]1NC(C)=O)C(*)=O.O=C1C=CN([C@@H]2O[C@H](COP(=O)([O-])OP(=O)([O-])[O-])[C@@H](O)[C@H]2O)C(=O)N1.[H+]
Status: approved, chemically balanced.

Enzymes curated in Swiss-Prot (4 proteins, 4 organisms):
- Homo sapiens (Human): B4GALT1, Beta-1,4-galactosyltransferase 1 (P15291; physiological direction left-to-right; experimental; PMID:29133956, PMID:38321209)
- Bos taurus (Bovine): B4GALT1, Beta-1,4-galactosyltransferase 1 (P08037; physiological direction left-to-right; by similarity)
- Mus musculus (Mouse): B4galt1, Beta-1,4-galactosyltransferase 1 (P15535; physiological direction left-to-right; by similarity)
- Rattus norvegicus (Rat): B4galt1, Beta-1,4-galactosyltransferase 1 (P80225; physiological direction left-to-right; by similarity)

Literature: PMID:29133956, PMID:38321209
